Drug: Phenindione (INN)
KEGG drug D08354
Also called: Hedulin (TN)

Properties
- Formula: C15H10O2
- Exact mass: 222.0681
- Mol weight: 222.24

Efficacy
- Anticoagulant, Vitamin K antagonist

Targets
- VKORC1

Pathways of the targets
- Ubiquinone and other terpenoid-quinone biosynthesis (hsa00130)

Class
- Blood modifier agent
- DG01950  Antithrombotic agent
- DG01708  Coumarin anticoagulant
- DG01761  Phenindion type coumarin derivative

Classification
- Anatomical Therapeutic Chemical (ATC) classification > B BLOOD AND BLOOD FORMING ORGANS > B01 ANTITHROMBOTIC AGENTS > B01A ANTITHROMBOTIC AGENTS > B01AA Vitamin K antagonists > B01AA02 Phenindione
- Drug groups > Blood modifier agent > DG01950  Antithrombotic agent > DG01708  Coumarin anticoagulant > DG01761  Phenindion type coumarin derivative
- Target-based classification of drugs > Enzymes > Oxidoreductases (EC1) > Vitamin-K-epoxide reductase > VKORC1

Comment
- Same as: C07584
- ATC code: B01AA02

Cross-references
- CAS: 83-12-5
- PubChem: 96025041
- ChEBI: 8066
- PDB-CCD: UAS[PDBj]
- LigandBox: D08354
- J-GLOBAL: J166.097G
